Pathway: alpha-ribazole biosynthesis
Organism: Mycobacterium tuberculosis (strain ATCC 25618 / H37Rv)

Class: Nucleoside biosynthesis

Sub-pathway: alpha-ribazole from 5,6-dimethylbenzimidazole
Step 1 of 2: Nicotinate-nucleotide--dimethylbenzimidazole phosphoribosyltransferase, gene cobT (Rv2207), UniProt P9WP85, EC 2.4.2.21
  5,6-dimethylbenzimidazole + nicotinate beta-D-ribonucleotide = alpha-ribazole 5'-phosphate + nicotinate + H(+) [RHEA:11196]
Step 2 of 2: Bifunctional protein Rv2228c, gene Rv2228c, UniProt P9WLH5, EC 3.1.26.4, 3.1.3.73
  Endonucleolytic cleavage to 5'-phosphomonoester. PMID:20363939
  adenosylcob(III)alamin 5'-phosphate + H2O = adenosylcob(III)alamin + phosphate [RHEA:30367]
  alpha-ribazole 5'-phosphate + H2O = alpha-ribazole + phosphate [RHEA:24456] PMID:20363939
  Cofactors: Mg(2+)
